SPRY2 (sprouty homolog 2 (Drosophila))
Signalling relations curated in SPIKE. Organism: Homo sapiens.

Member of: SPRYs (family)
Upstream: MIR21 inhibits (-) SPRY2 [Sayed 2008, PMID 18508928]
Interacts with: PLSCR1 (IP) [PMID 16713569]; ADAMTSL4 (IP) [PMID 16189514]; SH3KBP1 (IP) [PMID 15962011]; CBLC (IP) [PMID 16189514]; LAMB1 (IP) [PMID 16713569]; JAG2 (IP) [PMID 16713569]; TRAF2 (IP) [PMID 16713569]; GPRIN2 (IP) [PMID 16189514]; GRB2 (IP) [PMID 16189514, 16893902]; CBL [PMID 12234920, 15962011]; TRIM51 (IP) [PMID 16189514]; HSPG2 (IP) [PMID 16713569]; KRTAP4-12 (IP) [PMID 16713569]; ROBO2 (IP) [PMID 16713569]